Organism: Pseudomonas aeruginosa PAO1
Location: Unknown
General function: purine nucleobase metabolic process, transport
Specific function: hydroxyisourate hydrolase activity

Gene Ontology
Function: hydroxyisourate hydrolase activity
Process: purine nucleobase metabolic process; transport

Protein: conserved hypothetical protein (PA1518)